BMP 7/Signaling Antagonizes TGFB−Induced Organ Fibrosis: MechanismBMP-7 and TGFB1 bind to distinct type II receptors that form complexes of specific type I serine-threonine kinase receptors
Multiorgan Damage in Patients With COVID-19. F. Roy Carlson, et al. JACC Basic Transl Sci. 2020 Nov;5(11):1145-1148. PMC7508496, Figure 2

BMP 7/Signaling Antagonizes TGF-β−Induced Organ Fibrosis: MechanismBMP-7 and TGF-β1 bind to distinct type II receptors that form complexes of specific type I serine-threonine kinase receptors. BMP-7 binds specifically to activin-like kinase (ALK)-3 and ALK-6 receptors, whereas TGF-β1 binds to the ALK-5 receptor. The complexes trigger the initiation of intracellular signal streams mediated by Smad proteins. BMP-7 phosphorylates RSmads 1, 5, and 8, whereas TGF-β1 activates RSmads 2 and 3. Smad4 acts as a partner to facilitate translocation of the activated RSmads into the nucleus. The translocated heteromeric complex involving RSmads 2 and 3 modulates profibrotic genes, promoting the differentiation of fibroblasts to myofibroblasts such as α-smooth muscle actin (SMA), inducing epithelial-to-mesenchymal transition, and enhancing the deposition of collagen. Similarly, upon activation by exogenous BMP-7, the Smad1/5/8 complex with Smad4, translocates into the nucleus and blocks the nuclear accumulation of Smad3 and thereby TGF-β1 action. This phosphorylation of Smad 1/5/8 by BMP-7 results in the transcription of target genes that oppose the fibrogenic effects induced by TGF-β/Smad 2/3 signaling. At physiological concentrations, Smad6 appears to inhibit BMP signaling by interacting with BMP type I receptors and Smad7 inhibits TGF-β/activin signaling by interaction with TGF-β/activin type I receptors, which suggests that the principal functions of Smad6 and Smad7 regulate the BMP or TGF-β/activin pathways, respectively. Moreover, Smad7 suppresses fibrosis by altering TGF-β/Smad3-regulated microRNAs. Abbreviations as in .

Possible Homo sapiens genes, matched automatically to the figure's text: SMAD2, SMAD3, SMAD5, SMAD1, TF
